PLRG1 (pleiotropic regulator 1)
Signalling relations curated in SPIKE. Organism: Homo sapiens.

- Interacts with: CPVL (IP) [PMID 17353931]; SF3A2 [PMID 17332742]; CDC5L (Y2H) [PMID 17145710, 17353931]; BCAS2 (Y2H) [PMID 17145710, 17353931]; PRPF19 (Y2H) [PMID 17145710, 17353931]